CPNE3 (copine III)
Signalling relations curated in SPIKE. Organism: Homo sapiens.

Member of: Rhodopsin-alpha (family)
Interacts with: QARS1 (IP) [PMID 16169070]